L-Arginine + Glycine = L-Ornithine + Guanidino-acetic acid ( Glycine and Serine metabolism )
Source: INOH, through Pathway Commons. Organism: Homo sapiens.
Genes (1): GATM
Small molecules (4): L-arginine; L-ornithine; glycine; guanidinoacetic acid
Pathway Commons derived these pairs by rule from the database's reactions. Any PMIDs belong to those reactions, and may not test the pair. Where INOH names a whole class, such as kinases, every member is listed, tested or not.

Network:
- Each of glycine, guanidinoacetic acid is consumed under control of GATM [PMID 8547310].
- Each of L-ornithine, L-arginine is consumed under control of GATM.
- glycine is used to produce L-ornithine; guanidinoacetic acid [PMID 8547310].
- L-ornithine is used to produce L-arginine, glycine.
- guanidinoacetic acid is used to produce glycine [PMID 8547310]; L-arginine.
- L-arginine is used to produce L-ornithine, guanidinoacetic acid.
- GATM controls production of glycine [PMID 8547310]; L-arginine, L-ornithine; guanidinoacetic acid [PMID 8547310, 9148748, 9218780, 11555793].
- glycine reacts with L-arginine.
- L-ornithine reacts with guanidinoacetic acid.